The Urate Transporter (UAT) Family (TC 9.B.9)

Transporter Classification Database family. Class 9: Incompletely Characterized Transport Systems; subclass 9.B: Putative transport proteins. 14 transport systems.

9.B.9.1.1  Galectin-9 or Lgals9, but also called the Urate transporter (UAT). Galectin 9 is reported to be the sugar-regulated urate transporter/channel UAT. It is of 354 aas with an uncertain number of TMSs. UAT is a multifunctional protein that can function as a urate channel/transporter, a regulator of thymocyte-epithelial cell interactions, a tumor antigen, an eosinophil chemotactic factor, and a mediator of apoptosis (Lipkowitz et al. 2002). The urate channel activity is regulated by sugars and adenosine (Lipkowitz et al. 2002). The presence and possible functions of at least 4 isoforms of UAT and a closely related gene hUAT2 were discussed (Lipkowitz et al. 2002). UAT is targeted to the plasma membranes of multiple epithelium-derived cell lines and, in polarized cells, is targeted to both apical and basolateral membranes. The amino and carboxy termini of UAT were both detected on the cytoplasmic side of plasma membranes, whereas cell surface biotinylation studies demonstrated that UAT is not merely a cytosolic membrane-associated protein but contains at least one extracellular domain. UAT is capable of forming both homo- and hetero-multimers (Rappoport et al. 2001). Recombinant UAT prepared from a cloned rat renal cDNA library functions as a selective voltage-sensitive urate transporter/channel when in lipid bilayers. UAT may be the mammalian electrogenic urate transporter. Two compounds, oxonate (a competitive uricase inhibitor) and pyrazinoate, that inhibit renal electrogenic urate transport also block UAT activity. Of note, oxonate selectively blocks from the cytoplasmic side of the channel while pyrazinoate only blocks from the channel's extracellular face. Like oxonate, anti-uricase (an electrogenic transport inhibitor) also selectively blocks channel activity from the cytoplasmic side. Adenosine blocks from the extracellular side exclusively while xanthine blocks from both sides. These effects are consistent with newly identified regions of homology to uricase and the adenosine A1/A3 receptor in UAT and localize these homologous regions to the cytoplasmic and extracellular faces of UAT, respectively. Additionally, computer analyses identified four putative alpha-helical transmembrane domains, two beta sheets, and blocks of homology to the E and B loops of aquaporin-1 within UAT. The experimental observations substantiate the proposal that UAT is the renal electrogenic urate transporter with a proposed molecular structure (Leal-Pinto et al. 1999). The human urate transporter/channel, hUAT, has also been characterized (Leal-Pinto et al. 2002). Galectin-9C is 71% identical to this protein (Pang et al. 2022).
  Example: UAT of Rattus norvegicus [Mammals]
  Substrates: 7,9-dihydro-1H-purine-2,6,8(3H)-trione
  Protein: Lgals9 (P97840) - Galectin-9 - Rattus norvegicus (Rat) - Cytoplasm
  PMIDs: 9038233, 8995305
  Pfam: PF00337

9.B.9.1.2  Uncharacterized protein of 354 aas and an unknown number of TMSs.
  Example: UP of Saprolegnia diclina
  Protein: XP_008605478.1 - hypothetical protein, variant - Saprolegnia diclina VS20 - 1 TMS

9.B.9.1.3  32 kDa beta-galactoside-binding lectin of 321 aas and 0 - 4 TMSs.
  Example: Lectin of Zeugodacus cucurbitae (melon fly)
  Protein: XP_011190603.1 - 32 kDa beta-galactoside-binding lectin - Zeugodacus cucurbitae

9.B.9.1.4  Sushi, von Willebrand factor type A, EGF and pentraxin domain-containing protein 1-like of 386 aas and 2 (N- and C-terminal) TMSs and possibly others.
  Example: Sushi of Gigantopelta aegis
  Protein: XP_041355347 - XP_041355347.1 sushi, von Willebrand factor type A, EGF and pentraxin domain-containing protein 1-like - Gigantopelta aegis - 1 TMS

9.B.9.1.5  Galectin-8-like protein of 461 aa
  Example: Galectin8 of Gigantopelta aegis
  Protein: XP_041376618.1 - galectin-8-like - Gigantopelta aegis

9.B.9.1.6  Uncharacterized protein of 454 aas and 0 - 5 TMSs
  Example: UP of Meloidogyne enterolobii
  Protein: CAD2204762.1 - unnamed protein product - Meloidogyne enterolobii

9.B.9.1.7  DUF1963 domain-containing protein of 442 aas and 1 N-terminal TMS possibly plus more TMSs.
  Example: DUF1963 protein of Microcystis
  Protein: WP_012267557.1 - MULTISPECIES: DUF1963 domain-containing protein - Microcystis - 1 TMS

9.B.9.1.8  Uncharacterized protein of 340 aas and 1 N-terminal TMS and possibly 1 C-terminal TMS
  Example: UP of Glossina fuscipes
  Protein: XP_037886170.1 - uncharacterized protein LOC119635435 - Glossina fuscipes - 1 TMS

9.B.9.1.9  Uncharacterized protein of 420 aas
  Example: UP of Astyanax mexicanus (Mexican tetra)
  Protein: KAG9277528.1 - hypothetical protein AMEX_G7538 - Astyanax mexicanus

9.B.9.1.10  Uncharacterized protein of 561 aas and 2 TMSs.
  Example: UP of Coryphaenoides rupestris (roundnose grenadier)
  Protein: KAG7271334.1 - hypothetical protein CRUP_037283 - Coryphaenoides rupestris - 2 TMS

9.B.9.1.11  Galectin4-like protein of 319 aas and one N-terminal TMS, and possibly two more, one centrally located and one near the C-terminus of the protein.
  Example: Galectin4 of Syngnathus acus (greater pipefish)
  Protein: XP_037128081.1 - galectin-4-like - Syngnathus acus - 1 TMS

9.B.9.1.13  Galactoside-binding lectin of 205 aas and possibly two TMSs near the C-terminus of the protein.
  Example: Lectin of Teladorsagia circumcincta
  Protein: PIO77087.1 - galactoside-binding lectin - Teladorsagia circumcincta - 1 TMS

9.B.9.1.14  Galectin-3 (LGALS-3 or MAC2) of 250 aas and 1 TMS (at residues 120 - 140). Periplocin suppresses the growth of colorectal cancer cells by triggering LGALS3 (galectin 3)-mediated lysophagy (Wang et al. 2023).
  Example: Galectin-3 of Homo sapiens
  Protein: LGALS3 (P17931) - Galectin-3 - Homo sapiens (Human) - Cytoplasm

9.B.9.1.15  Uncharacterized protein of 344 aas and up to 5 TMSs.
  Example: UP of Meloidogyne enterolobii
  Protein: CAD2152255.1 - unnamed protein product - Meloidogyne enterolobii